Organism: Escherichia coli K-12 MG1655
Location: Cell inner membrane; Multi-pass membrane protein (Potential)
General function: Involved in nucleotide binding
Specific function: Specific function unknown

Protein: Uncharacterized ABC transporter ATP-binding protein yhiH (yhiH, b3486, UniProt P37624)